# Rho guanine nucleotide exchange factor 3/8
KEGG ortholog K20683
Symbol: ARHGEF3_8

Functional classification:
* KEGG Orthology (KO) > Brite Hierarchies > Protein families: genetic information processing > Membrane trafficking
* Membrane trafficking > Others > Rho GTPase associated proteins > Rho guanine nucleotide exchange factors (GEFs)

Genes in model organisms:
* Homo sapiens (human): NET1, ARHGEF3
* Mus musculus (house mouse): Net1, Arhgef3
* Rattus norvegicus (rat): Arhgef3, Net1
* Danio rerio (zebrafish): net1, arhgef3l, arhgef3

Cross-references:
* GO: 0005085

References:
* Arthur WT et al. XPLN, a guanine nucleotide exchange factor for RhoA and RhoB, but not RhoC. J Biol Chem 277:42964-72 (2002) doi:10.1074/jbc.M207401200
* Srougi MC and Burridge K. The nuclear guanine nucleotide exchange factors Ect2 and Net1 regulate RhoB-mediated cell death after DNA damage. PLoS One 6:e17108 (2011) doi:10.1371/journal.pone.0017108
